Curated chemical-gene interactions, Comparative Toxicogenomics Database
Organism: Ruditapes philippinarum

The compound affects the expression of mRNA:
- CASP2, CASP7, CASP8, GLUL, HSP90, NDUFS1, PEPCK, RIPK1, RIPK3, SQSTM1 (PMID 37141848)

The compound results in increased activity of protein:
- CAT, GPX1 (PMID 37141848)

Effects on cell and tissue processes:
- the compound results in increased membrane lipid catabolic process, in Hepatopancreas (PMID 37141848)
- the compound results in increased positive regulation of inflammatory response, in Hepatopancreas (PMID 37141848)

Compound: fluorotelomer phosphate diesters (MeSH C000720073)
